Organism: Escherichia coli (strain K12)

Member: Aconitate hydratase B, gene acnB (b0118), UniProt P36683, EC 4.2.1.3, 4.2.1.99
  citrate = D-threo-isocitrate [RHEA:10336] PMID:10585860
  (2S,3R)-3-hydroxybutane-1,2,3-tricarboxylate = 2-methyl-cis-aconitate + H2O [RHEA:17941] PMID:12473114
  Cofactors: [4Fe-4S] cluster
  Evidence for the pathway: curator inference (PMID:12473114)
Member: 2-methylisocitrate lyase, gene prpB (b0331), UniProt P77541, EC 4.1.3.30
  (2S,3R)-3-hydroxybutane-1,2,3-tricarboxylate = pyruvate + succinate [RHEA:16809] PMID:11422389, PMID:15723538
  Cofactors: Mg(2+)
  Function: Involved in the catabolism of short chain fatty acids (SCFA) via the 2-methylcitrate cycle I (propionate degradation route). Catalyzes the thermodynamically favored C-C bond cleavage of (2R,3S)-2-methylisocitrate to yield pyruvate and succinate via an alpha-carboxy-carbanion intermediate.
  Evidence for the pathway: curator inference (PMID:9325432)
Member: 2-methylcitrate synthase, gene prpC (b0333), UniProt P31660, EC 2.3.3.5, 2.3.3.16
  propanoyl-CoA + oxaloacetate + H2O = (2S,3S)-2-methylcitrate + CoA + H(+) [RHEA:23780] PMID:12473114, PMID:9325432, PMID:9579066
  oxaloacetate + acetyl-CoA + H2O = citrate + CoA + H(+) [RHEA:16845] PMID:9325432, PMID:9579066
  Evidence for the pathway: curator inference (PMID:9325432)
Member: 2-methylcitrate dehydratase, gene prpD (b0334), UniProt P77243, EC 4.2.1.79, 4.2.1.3
  (2S,3S)-2-methylcitrate = 2-methyl-cis-aconitate + H2O [RHEA:17725] PMID:11782506, PMID:12473114
  citrate = D-threo-isocitrate [RHEA:10336] PMID:11782506, PMID:12473114
  Function: Involved in the catabolism of short chain fatty acids (SCFA) via the tricarboxylic acid (TCA)(acetyl degradation route) and via the 2-methylcitrate cycle I (propionate degradation route). Catalyzes the dehydration of 2-methylcitrate (2-MC) to yield the cis isomer of 2-methyl-aconitate. It is also able to catalyze the dehydration of citrate and the hydration of cis-aconitate at a lower rate. Due to its broad substrate specificity, it seems to be responsible for the residual aconitase activity of the acnAB-null mutant.
  Evidence for the pathway: curator inference (PMID:12473114)
Member: Propionate--CoA ligase, gene prpE (b0335), UniProt P77495, EC 6.2.1.17
  propanoate + ATP + CoA = propanoyl-CoA + AMP + diphosphate [RHEA:20373]

Pathway: propanoate degradation (organic acid metabolism) in Escherichia coli (strain K12).
